Curated chemical-gene interactions, Comparative Toxicogenomics Database (part 2 of 2)
Organism: Homo sapiens

- the compound inhibits the reaction [indoleacetic acid affects the localization of NFKB1 protein] (PMID 30324315)
- the compound inhibits the reaction [Particulate Matter results in increased expression of NFKB1 protein] (PMID 27295300, 31822346)
- the compound inhibits the reaction [Vehicle Emissions results in increased expression of NFKB1 protein] (PMID 27295300)
- the compound promotes the reaction [Resveratrol results in decreased activity of NFKB1 protein] (PMID 18222423)
- the compound results in decreased activity of [NFKB1 protein binds to RELA protein] (PMID 12893773)
- the compound inhibits the reaction [Endosulfan results in increased phosphorylation of NFKBIA protein] (PMID 32044604)
- the compound inhibits the reaction [malondialdehyde-low density lipoprotein, human results in increased phosphorylation of NFKBIA protein] (PMID 36322813)
- the compound inhibits the reaction [Particulate Matter results in decreased expression of and results in increased phosphorylation of NFKBIA protein] (PMID 30354488)
- the compound inhibits the reaction [RELA protein binds to NFKBIA protein] (PMID 15964800)
- the compound inhibits the reaction [S100B protein results in increased degradation of NFKBIA protein] (PMID 17327432)
- the compound inhibits the reaction [sodium arsenite results in increased expression of NFKBIA mRNA] (PMID 35298964)
- the compound inhibits the reaction [sodium arsenite results in increased phosphorylation of NFKBIA protein] (PMID 35298964)
- the compound inhibits the reaction [TNF protein results in increased degradation of NFKBIA protein] (PMID 17327432, 17666914)
- the compound inhibits the reaction [TNF protein results in increased phosphorylation of and results in increased degradation of NFKBIA protein] (PMID 29158255)
- the compound inhibits the reaction [[Cadmium Chloride results in increased abundance of Cadmium] which results in increased expression of NLRP3 protein] (PMID 34510229)
- the compound inhibits the reaction [[Dinoprostone co-treated with PTGER1 protein] results in increased expression of NR4A2 protein] (PMID 22188298)
- the compound inhibits the reaction [Particulate Matter results in decreased expression of OCLN protein] (PMID 39189708)
- the compound inhibits the reaction [Particulate Matter results in increased expression of ORMDL3 mRNA] (PMID 29753051)
- the compound inhibits the reaction [TNF protein results in increased expression of PAPPA mRNA] (PMID 24781252)
- the compound inhibits the reaction [hydroxyethyl methacrylate results in increased cleavage of PARP1 protein] (PMID 28184909)
- the compound results in increased cleavage of and results in increased activity of PARP1 protein (PMID 16173963)
- [Apigenin co-treated with the compound] results in increased cleavage of PARP1 protein (PMID 24148603)
- the compound promotes the reaction [epinecidin-1, Epinephelus coioides results in increased secretion of PPIA protein] (PMID 31758921)
- the compound inhibits the reaction [bisphenol A results in increased expression of PTGS2 mRNA] (PMID 28709031)
- the compound inhibits the reaction [bisphenol A results in increased expression of PTGS2 protein] (PMID 28709031)
- the compound inhibits the reaction [cholesterol-3-beta,5-alpha, 6-beta-triol results in increased expression of PTGS2 mRNA] (PMID 19616084)
- the compound inhibits the reaction [cholesterol-3-beta,5-alpha, 6-beta-triol results in increased expression of PTGS2 protein] (PMID 19616084)
- the compound inhibits the reaction [Diethylhexyl Phthalate results in increased expression of PTGS2 mRNA] (PMID 31313480)
- the compound inhibits the reaction [Diethylhexyl Phthalate results in increased expression of PTGS2 protein] (PMID 31313480)
- the compound inhibits the reaction [lead nitrate results in increased expression of PTGS2 mRNA] (PMID 21435385)
- the compound inhibits the reaction [Particulate Matter results in increased expression of PTGS2 mRNA] (PMID 28495310, 29753051)
- the compound inhibits the reaction [sodium arsenite results in increased expression of PTGS2 mRNA] (PMID 24570342)
- the compound inhibits the reaction [sodium arsenite results in increased expression of PTGS2 protein] (PMID 24961358)
- the compound inhibits the reaction [Tetradecanoylphorbol Acetate results in increased expression of PTGS2 protein] (PMID 20584749)
- the compound inhibits the reaction [nickel chloride results in decreased expression of RECK protein] (PMID 26026961)
- the compound inhibits the reaction [Arsenic Trioxide results in increased phosphorylation of RELA protein] (PMID 32305283)
- the compound inhibits the reaction [entinostat affects the localization of RELA protein] (PMID 15964800)
- the compound inhibits the reaction [malondialdehyde-low density lipoprotein, human results in increased phosphorylation of RELA protein] (PMID 36322813)
- the compound inhibits the reaction [Palmitic Acid results in increased phosphorylation of RELA protein] (PMID 37769864)
- the compound inhibits the reaction [Particulate Matter results in increased expression of and results in increased phosphorylation of RELA protein] (PMID 30354488)
- the compound inhibits the reaction [Particulate Matter results in increased expression of RELA protein] (PMID 31822346)
- the compound inhibits the reaction [Particulate Matter results in increased phosphorylation of RELA protein] (PMID 29979839, 39189708)
- the compound inhibits the reaction [Raloxifene Hydrochloride promotes the reaction [RELA protein binds to TERT protein]] (PMID 16798746)
- the compound inhibits the reaction [sodium arsenite results in increased phosphorylation of and affects the localization of RELA protein] (PMID 35298964)
- the compound inhibits the reaction [sodium arsenite results in increased phosphorylation of RELA protein] (PMID 29240254)
- the compound inhibits the reaction [Sodium Benzoate affects the localization of RELA protein] (PMID 29565269)
- the compound inhibits the reaction [TNF protein affects the localization of RELA protein] (PMID 16798876, 17666914)
- the compound inhibits the reaction [TNF protein promotes the reaction [RELA protein binds to VCAM1 enhancer]] (PMID 25263595)
- the compound inhibits the reaction [TNF protein results in increased phosphorylation of RELA protein] (PMID 33515544)
- the compound inhibits the reaction [Tobacco Smoke Pollution results in increased expression of RELA protein] (PMID 23824089)
- the compound inhibits the reaction [trimethyltin chloride affects the localization of RELA protein] (PMID 23423712)
- the compound inhibits the reaction [Vorinostat affects the localization of RELA protein] (PMID 15964800)
- the compound promotes the reaction [Resveratrol results in decreased activity of RELA protein] (PMID 18222423)
- the compound promotes the reaction [sodium arsenite affects the localization of RELA protein] (PMID 22706169)
- the compound results in decreased phosphorylation of and affects the localization of RELA protein (PMID 35298964)
- the compound inhibits the reaction [Palmitic Acid results in increased expression of SCD1 protein] (PMID 37769864)
- the compound inhibits the reaction [bisphenol A results in decreased expression of SCNN1G protein] (PMID 27522653)
- the compound inhibits the reaction [Tetradecanoylphorbol Acetate results in increased expression of SNAI1 protein] (PMID 25656647)
- the compound inhibits the reaction [Particulate Matter results in increased expression of SPINK5 mRNA] (PMID 29753051)
- the compound inhibits the reaction [nickel chloride results in decreased expression of SPRY2 protein] (PMID 26026961)
- the compound inhibits the reaction [Palmitic Acid results in increased expression of SREBF1 protein] (PMID 37769864)
- the compound inhibits the reaction [sodium arsenite results in increased expression of SRRT protein] (PMID 26404762)
- the compound inhibits the reaction [Particulate Matter results in increased phosphorylation of STAT3 protein] (PMID 31822346)
- the compound inhibits the reaction [TNF protein results in increased phosphorylation of STAT3 protein] (PMID 17666914)
- the compound inhibits the reaction [Raloxifene Hydrochloride results in increased activity of TERT protein] (PMID 16798746)
- the compound inhibits the reaction [Particulate Matter results in decreased expression of TJP1 protein] (PMID 39189708)
- the compound promotes the reaction [Carrageenan results in decreased expression of and affects the localization of TJP1 protein] (PMID 22561171)
- the compound inhibits the reaction [Palmitic Acid results in increased expression of TNF protein] (PMID 37769864)
- the compound inhibits the reaction [Particulate Matter results in increased expression of TNF mRNA] (PMID 29753051)
- the compound inhibits the reaction [Particulate Matter results in increased expression of TNF protein] (PMID 39189708)
- the compound inhibits the reaction [TNF protein results in increased expression of VCAM1 mRNA] (PMID 25263595)
- the compound inhibits the reaction [sodium arsenite results in decreased phosphorylation of TP53 protein] (PMID 22706169)
- the compound promotes the reaction [sodium arsenite affects the localization of TP53 protein] (PMID 20375080)
- the compound promotes the reaction [sodium arsenite results in increased phosphorylation of TP53 protein] (PMID 20375080)
- the compound inhibits the reaction [Particulate Matter results in increased expression of TSLP mRNA] (PMID 29753051)
- the compound inhibits the reaction [Particulate Matter results in increased expression of VCAM1 protein] (PMID 25876056)
- the compound inhibits the reaction [Tetradecanoylphorbol Acetate results in increased expression of VIM protein] (PMID 25656647)
- [the compound co-treated with entinostat] results in decreased expression of XIAP protein (PMID 15964800)
- [the compound co-treated with Vorinostat] results in decreased expression of XIAP protein (PMID 15964800)
- the compound promotes the reaction [trimethyltin chloride results in decreased expression of XIAP protein] (PMID 23423712)
- XIAP protein results in decreased susceptibility to [entinostat co-treated with the compound] (PMID 15964800)
- XIAP protein results in decreased susceptibility to [Vorinostat co-treated with the compound] (PMID 15964800)

Effects on cell and tissue processes:
- the compound inhibits the reaction [Arsenic Trioxide results in increased apoptotic DNA fragmentation], in Lung, Epithelial Cells, Cell Line, Transformed (PMID 34303041)
- [the compound co-treated with CSF2] results in increased apoptotic process, in Leukocytes, Mononuclear, Cells, Cultured (PMID 16174796)
- the compound inhibits the reaction [Aminolevulinic Acid analog results in increased apoptotic process], in Mouth, Cell Line, Tumor (PMID 21138480)
- the compound inhibits the reaction [IL1B protein results in increased apoptotic process], in Cartilage, Articular, Chondrocytes (PMID 37943572)
- the compound promotes the reaction [entinostat results in decreased apoptotic process], in U937 Cells (PMID 15964800)
- the compound promotes the reaction [entinostat results in decreased apoptotic process], in HL-60 Cells (PMID 15964800)
- the compound promotes the reaction [entinostat results in decreased apoptotic process], in Jurkat Cells (PMID 15964800)
- the compound promotes the reaction [entinostat results in decreased apoptotic process], in B-Lymphocytes, Cell Line, Tumor (PMID 15964800)
- the compound promotes the reaction [Vorinostat results in decreased apoptotic process], in U937 Cells (PMID 15964800)
- the compound promotes the reaction [Vorinostat results in decreased apoptotic process], in HL-60 Cells (PMID 15964800)
- the compound promotes the reaction [Vorinostat results in decreased apoptotic process], in Jurkat Cells (PMID 15964800)
- the compound promotes the reaction [Vorinostat results in decreased apoptotic process], in B-Lymphocytes, Cell Line, Tumor (PMID 15964800)
- the compound results in decreased apoptotic process, in Stomach, Epithelial Cells, Cell Line (PMID 11397815)
- the compound results in increased apoptotic process, in U937 Cells (PMID 15964800)
- the compound results in increased apoptotic process, in HL-60 Cells (PMID 15964800)
- the compound results in increased apoptotic process, in Jurkat Cells (PMID 15964800)
- the compound results in increased apoptotic process, in B-Lymphocytes, Cell Line, Tumor (PMID 15964800)
- the compound results in increased apoptotic process, in Synoviocytes, Cell Line, Transformed (PMID 31004595)
- the compound results in increased apoptotic process, in MCF-7 Cells (PMID 32645343)
- the compound results in increased apoptotic process, in Breast, Cell Line, Tumor (PMID 32645343)
- Acetylcysteine inhibits the reaction [the compound promotes the reaction [entinostat results in decreased apoptotic process]], in U937 Cells (PMID 15964800)
- Acetylcysteine inhibits the reaction [the compound promotes the reaction [Vorinostat results in decreased apoptotic process]], in U937 Cells (PMID 15964800)
- Acetylcysteine inhibits the reaction [entinostat promotes the reaction [the compound results in decreased apoptotic process]], in U937 Cells (PMID 15964800)
- Acetylcysteine inhibits the reaction [Vorinostat promotes the reaction [the compound results in decreased apoptotic process]], in U937 Cells (PMID 15964800)
- entinostat promotes the reaction [the compound results in decreased apoptotic process], in U937 Cells (PMID 15964800)
- entinostat promotes the reaction [the compound results in decreased apoptotic process], in HL-60 Cells (PMID 15964800)
- entinostat promotes the reaction [the compound results in decreased apoptotic process], in Jurkat Cells (PMID 15964800)
- entinostat promotes the reaction [the compound results in decreased apoptotic process], in B-Lymphocytes, Cell Line, Tumor (PMID 15964800)
- forsythoside B inhibits the reaction [the compound inhibits the reaction [IL1B protein results in increased apoptotic process]], in Cartilage, Articular, Chondrocytes (PMID 37943572)
- Vorinostat promotes the reaction [the compound results in decreased apoptotic process], in U937 Cells (PMID 15964800)
- Vorinostat promotes the reaction [the compound results in decreased apoptotic process], in HL-60 Cells (PMID 15964800)
- Vorinostat promotes the reaction [the compound results in decreased apoptotic process], in Jurkat Cells (PMID 15964800)
- Vorinostat promotes the reaction [the compound results in decreased apoptotic process], in B-Lymphocytes, Cell Line, Tumor (PMID 15964800)
- [the compound co-treated with Gemcitabine] affects cell growth, in Bone and Bones, Cell Line, Tumor (PMID 29782821)
- the compound inhibits the reaction [mono-(2-ethylhexyl)phthalate results in increased cell migration], in Kidney, Cell Line, Tumor (PMID 28390675)
- the compound inhibits the reaction [Apigenin results in decreased cell population proliferation], in Pancreas, Cell Line, Tumor (PMID 24148603)
- the compound inhibits the reaction [Arsenic Trioxide results in decreased cellular metabolic process], in Lung, Epithelial Cells, Cell Line, Transformed (PMID 34303041)
- the compound inhibits the reaction [bisphenol A results in decreased cellular metabolic process], in Dermis, Fibroblasts, Cells, Cultured (PMID 34439521)
- the compound inhibits the reaction [IL1B protein results in decreased cellular metabolic process], in Cartilage, Articular, Chondrocytes (PMID 37943572)
- the compound inhibits the reaction [sodium arsenite results in decreased cellular metabolic process], in HeLa Cells (PMID 35298964)
- the compound promotes the reaction [Arsenic Trioxide results in decreased cellular metabolic process], in Brain, Cell Line, Tumor (PMID 35291620)
- the compound promotes the reaction [Arsenic Trioxide results in decreased cellular metabolic process], in Pancreas, Cell Line, Tumor (PMID 35291620)
- the compound promotes the reaction [epinecidin-1, Epinephelus coioides results in decreased cellular metabolic process], in Astrocytes, Cell Line, Tumor (PMID 31758921)
- the compound results in decreased cellular metabolic process, in Synoviocytes, Cell Line, Transformed (PMID 31004595)
- the compound results in decreased cellular metabolic process, in MCF-7 Cells (PMID 32645343)
- the compound results in decreased cellular metabolic process, in Breast, Cell Line, Tumor (PMID 32645343)
- the compound results in decreased cellular metabolic process, in Brain, Cell Line, Tumor (PMID 35291620)
- the compound results in decreased cellular metabolic process, in Ovary, Cell Line, Tumor (PMID 35291620)
- the compound results in decreased cellular metabolic process, in Pancreas, Cell Line, Tumor (PMID 35291620)
- the compound results in increased cellular metabolic process, in HeLa Cells (PMID 35298964)
- the compound results in decreased cellular response to inorganic substance, in Bronchi, Epithelial Cells, Cell Line (PMID 29753051)
- [the compound results in decreased cellular response to inorganic substance] which results in decreased susceptibility to Particulate Matter, in Bronchi, Epithelial Cells, Cell Line (PMID 29753051)
- the compound inhibits the reaction [[IL1B protein results in increased detection of oxidative stress] which results in decreased abundance of Glutathione], in Cartilage, Articular, Chondrocytes (PMID 37943572)
- the compound inhibits the reaction [[IL1B protein results in increased detection of oxidative stress] which results in increased abundance of Malondialdehyde], in Cartilage, Articular, Chondrocytes (PMID 37943572)
- the compound affects glutathione metabolic process, in HeLa Cells, Intracellular Space (PMID 35298964)
- [the compound affects glutathione metabolic process] which results in increased abundance of Glutathione, in HeLa Cells, Intracellular Space (PMID 35298964)
- the compound inhibits the reaction [[sodium arsenite affects glutathione metabolic process] which results in decreased abundance of Glutathione], in HeLa Cells, Intracellular Space (PMID 35298964)
- the compound inhibits the reaction [sodium arsenite results in increased glycolytic process], in Liver, Epithelial Cells, Cell Line (PMID 27287256)
- the compound inhibits the reaction [Particulate Matter results in increased leukocyte adhesion to vascular endothelial cell], in Human Umbilical Vein Endothelial Cells, Cell Line (PMID 25876056)
- the compound results in decreased nitric oxide biosynthetic process, in Synoviocytes, Cell Line, Transformed (PMID 31004595)
- the compound inhibits the reaction [hydroxyethyl methacrylate results in increased positive regulation of apoptotic process], in Molar, Dental Pulp, Cells, Cultured (PMID 28184909)
- the compound promotes the reaction [trimethyltin chloride affects positive regulation of apoptotic process], in Cell Line, Tumor (PMID 23423712)
- the compound inhibits the reaction [Diethylhexyl Phthalate results in increased positive regulation of cell population proliferation], in Hep G2 Cells (PMID 28412506)
- the compound results in decreased positive regulation of cell population proliferation, in Mammary Glands, Human, Neoplastic Stem Cells (PMID 26683377)
- the compound inhibits the reaction [Tetradecanoylphorbol Acetate results in increased positive regulation of epithelial to mesenchymal transition], in MCF-7 Cells (PMID 25656647)
- the compound inhibits the reaction [AGT protein modified form results in increased positive regulation of heterotypic cell-cell adhesion], in THP-1 Cells (PMID 30354818)
- the compound inhibits the reaction [Particulate Matter results in increased positive regulation of leukocyte cell-cell adhesion], in U937 Cells, A549 Cells (PMID 29329563)
- the compound inhibits the reaction [TNF protein results in increased positive regulation of NF-kappaB transcription factor activity], in Foreskin, Keratinocytes, Cells, Cultured (PMID 16784723)
- the compound inhibits the reaction [trimethyltin chloride affects positive regulation of NIK/NF-kappaB signaling], in Cell Line, Tumor (PMID 23423712)
- [geranylgeranylacetone co-treated with the compound] inhibits the reaction [TGFB1 protein results in increased positive regulation of reactive oxygen species biosynthetic process], in Bronchi, Epithelial Cells, Cell Line (PMID 37307957)
- the compound results in decreased prostaglandin biosynthetic process, in Synoviocytes, Cell Line, Transformed (PMID 31004595)
- [the compound results in decreased prostaglandin biosynthetic process] which results in decreased abundance of Dinoprostone, in Synoviocytes, Cell Line, Transformed (PMID 31004595)
- the compound affects protein import into nucleus, in HeLa Cells (PMID 35298964)
- [the compound affects protein import into nucleus] which results in decreased import of RELA protein, in HeLa Cells (PMID 35298964)
- the compound inhibits the reaction [[Arsenic Trioxide results in increased protein import into nucleus] which results in increased import of BCL2 protein], in Lung, Epithelial Cells, Cell Line, Transformed (PMID 34303041)
- the compound inhibits the reaction [[sodium arsenite affects protein import into nucleus] which results in increased import of RELA protein], in HeLa Cells (PMID 35298964)
- the compound promotes the reaction [epinecidin-1, Epinephelus coioides results in increased reactive oxygen species biosynthetic process], in Astrocytes, Cell Line, Tumor, Intracellular Space (PMID 31758921)
- the compound affects reactive oxygen species metabolic process, in HeLa Cells, Intracellular Space (PMID 35298964)
- [the compound affects reactive oxygen species metabolic process] which results in decreased abundance of Reactive Oxygen Species, in HeLa Cells, Intracellular Space (PMID 35298964)
- the compound inhibits the reaction [[sodium arsenite affects reactive oxygen species metabolic process] which results in increased abundance of Reactive Oxygen Species], in HeLa Cells, Intracellular Space (PMID 35298964)
- [Particulate Matter co-treated with the compound] affects reactive oxygen species metabolic process, in Cornea, Epithelial Cells, Cell Line (PMID 36786954)
- [Particulate Matter co-treated with the compound] affects reactive oxygen species metabolic process, in Cornea, Epithelial Cells, Cell Line, Mitochondria (PMID 36786954)
- [[Particulate Matter co-treated with the compound] affects reactive oxygen species metabolic process] which results in increased abundance of Reactive Oxygen Species, in Cornea, Epithelial Cells, Cell Line (PMID 36786954)
- [[Particulate Matter co-treated with the compound] affects reactive oxygen species metabolic process] which results in increased abundance of Superoxides, in Cornea, Epithelial Cells, Cell Line, Mitochondria (PMID 36786954)
- the compound affects regulation of mitochondrial membrane potential, in HeLa Cells, Mitochondria (PMID 35298964)
- the compound affects the reaction [sodium arsenite affects regulation of mitochondrial membrane potential], in HeLa Cells, Mitochondria (PMID 35298964)
- the compound promotes the reaction [entinostat results in decreased regulation of mitochondrial membrane potential], in U937 Cells (PMID 15964800)
- the compound promotes the reaction [Vorinostat results in decreased regulation of mitochondrial membrane potential], in U937 Cells (PMID 15964800)
- the compound results in decreased regulation of mitochondrial membrane potential, in U937 Cells (PMID 15964800)
- entinostat promotes the reaction [the compound results in decreased regulation of mitochondrial membrane potential], in U937 Cells (PMID 15964800)
- Vorinostat promotes the reaction [the compound results in decreased regulation of mitochondrial membrane potential], in U937 Cells (PMID 15964800)
- the compound promotes the reaction [entinostat results in increased response to oxidative stress], in U937 Cells (PMID 15964800)
- the compound promotes the reaction [Vorinostat results in increased response to oxidative stress], in U937 Cells (PMID 15964800)
- Acetylcysteine inhibits the reaction [the compound promotes the reaction [entinostat results in increased response to oxidative stress]], in U937 Cells (PMID 15964800)
- Acetylcysteine inhibits the reaction [the compound promotes the reaction [Vorinostat results in increased response to oxidative stress]], in U937 Cells (PMID 15964800)
- the compound results in decreased response to sodium arsenite, in Kidney Tubules, Proximal, Epithelial Cells, Cell Line (PMID 24961358)
- the compound inhibits the reaction [diallyl disulfide results in increased vasculogenesis], in Endothelial Cells, Stem Cells (PMID 23663050)
- the compound inhibits the reaction [diallyl trisulfide results in increased vasculogenesis], in Endothelial Cells, Stem Cells (PMID 23663050)
- the compound inhibits the reaction [Endosulfan results in increased wound healing, spreading of cells], in Human Umbilical Vein Endothelial Cells (PMID 32044604)
- the compound promotes the reaction [Arsenic Trioxide results in decreased wound healing, spreading of cells], in Brain, Cell Line, Tumor (PMID 35291620)
- the compound results in decreased wound healing, spreading of cells, in Brain, Cell Line, Tumor (PMID 35291620)

Compound: 3-(4-methylphenylsulfonyl)-2-propenenitrile (MeSH C434003)
